Organism: Homo sapiens
Source: DisGeNet, disease

Members (6):
1. MYBPC1, MYH3, NALCN, TNNI2, TNNT3, TPM2

Category: Digitotalar Dysmorphism